Class: ion channel

Ligands:
Hg2+ (inhibitor, non-selective; human)

Target: AQP2
Family: Aquaporins
Genes: human AQP2; mouse Aqp2; rat Aqp2